Reaction catalysed:
- Fe-coproporphyrin III + 2 S-adenosyl-L-methionine = heme b + 2 5'-deoxyadenosine + 2 L-methionine + 2 CO2
Rhea reactions: Fe-coproporphyrin III + 2 S-adenosyl-L-methionine = heme b + 2 5'-deoxyadenosine + 2 L-methionine + 2 CO2 (RHEA:56520)
Cofactors recorded on its proteins: [4Fe-4S] cluster (3)
Pathways recorded on its proteins:
- Porphyrin-containing compound metabolism; protoheme biosynthesis (3)

Swiss-Prot proteins (3 in 3 organisms):
- Methanosarcina barkeri (strain Fusaro / DSM 804): ahbD (Q46CH7)
- Nitratidesulfovibrio vulgaris (strain ATCC 29579 / DSM 644 / CCUG 34227 / NCIMB 8303 / VKM B-1760 / Hildenborough) (Desulfovibrio vulgaris): ahbD (Q72DS4)
- Oleidesulfovibrio alaskensis (strain ATCC BAA-1058 / DSM 17464 / G20) (Desulfovibrio alaskensis): ahbD (Q30Y73)

This is EC 1.3.98.6, AdoMet-dependent heme synthase.
Other names: SAM-dependent heme synthase
Class: Oxidoreductases (EC 1.-.-.-) > Acting on the CH-CH group of donors (EC 1.3.-.-) > With other, known, acceptors (EC 1.3.98.-)
Comments:
- This radical AdoMet enzyme participates in a heme biosynthesis pathway found in archaea and sulfur-reducing bacteria, cf. EC 1.3.98.5.
